# TUBGCP3
Organism: Homo sapiens

Complexes listed under this subunit:
1. MZT1 x2, TUBGCP3, TUBGCP6 [PDB; PDB:6x0u]